UMP biosynthesis via de novo pathway in Novosphingobium aromaticivorans (strain ATCC 700278 / DSM 12444 / CCUG 56034 / CIP 105152 / NBRC 16084 / F199)

Class: Pyrimidine metabolism

Sub-pathway: (S)-dihydroorotate from bicarbonate
Step 2 of 3: Aspartate carbamoyltransferase catalytic subunit, gene pyrB (Saro_3061), UniProt Q2G3S7, EC 2.1.3.2
  carbamoyl phosphate + L-aspartate = N-carbamoyl-L-aspartate + phosphate + H(+) [RHEA:20013]
  Evidence for the pathway: by sequence model
Step 3 of 3: Dihydroorotase, gene pyrC (Saro_0935), UniProt Q2G9U3, EC 3.5.2.3
  (S)-dihydroorotate + H2O = N-carbamoyl-L-aspartate + H(+) [RHEA:24296]
  Cofactors: Zn(2+)
  Evidence for the pathway: by sequence model

Sub-pathway: orotate from (S)-dihydroorotate (quinone route)
Step 1 of 1: Dihydroorotate dehydrogenase (quinone), gene pyrD (Saro_0193), UniProt Q2GBY1, EC 1.3.5.2
  (S)-dihydroorotate + a quinone = orotate + a quinol [RHEA:30187]
  Cofactors: FMN
  Location: Cell membrane; Peripheral membrane protein
  Function: Catalyzes the conversion of dihydroorotate to orotate with quinone as electron acceptor.
  Evidence for the pathway: by sequence model

Sub-pathway: UMP from orotate
Step 1 of 2: Orotate phosphoribosyltransferase, gene pyrE (Saro_0912), UniProt Q2G9W6, EC 2.4.2.10
  orotidine 5'-phosphate + diphosphate = orotate + 5-phospho-alpha-D-ribose 1-diphosphate [RHEA:10380]
  Cofactors: Mg(2+)
  Evidence for the pathway: by sequence model
Step 2 of 2: Orotidine 5'-phosphate decarboxylase, gene pyrF (Saro_1307), UniProt Q2G8S2, EC 4.1.1.23
  orotidine 5'-phosphate + H(+) = UMP + CO2 [RHEA:11596]
  Function: Catalyzes the decarboxylation of orotidine 5'-monophosphate (OMP) to uridine 5'-monophosphate (UMP).
  Evidence for the pathway: by sequence model
